Organism: Saccharomyces cerevisiae S288C
EC: 3.1.3.48
General function: pseudohyphal growth
Specific function: Is not required for vegetative growth.

Pathways
Stress-activated signalling pathways: low osmolarity (PW002515)

Gene Ontology
Function: protein tyrosine phosphatase activity; protein dephosphorylation; cytoplasm; invasive growth in response to glucose limitation; pseudohyphal growth

Protein: Tyrosine-protein phosphatase 1 (PTP1, YDL230W, UniProt P25044); also called Protein-tyrosine phosphatase 1, PTPase 1